Glycan: (Gal)3 (GlcNAc)5 (LFuc)1 (Man)3 (Neu5Ac)2 (Asn)1
KEGG glycan G10848

Properties:
  Mass: 2717.5 (Asn)
  Composition: (Gal)3 (GlcNAc)5 (LFuc)1 (Man)3 (Neu5Ac)2 (Asn)1

Cross-references:
  CCSD
  GlyTouCan: G03075ZE
  JCGGDB: JCGG-STR026136
